# OSR2 (odd-skipped related transciption factor 2)

Organism: Homo sapiens
Source: CollecTRI
Content: signed transcription factor to target gene interactions collected from curated and text-mined resources

Targets with no sign in the literature, counted as activated by default (1):
- PAX8 (paired box 8): ExTRI; PMID 21281489
